Pathway: pentose phosphate pathway
Organism: Heliobacterium modesticaldum (strain ATCC 51547 / Ice1)

Class: Carbohydrate degradation

Sub-pathway: D-glyceraldehyde 3-phosphate and beta-D-fructose 6-phosphate from D-ribose 5-phosphate and D-xylulose 5-phosphate (non-oxidative stage)
Step 2 of 3: Transaldolase, gene tal (Helmi_08720), UniProt B0TI77, EC 2.2.1.2
  D-sedoheptulose 7-phosphate + D-glyceraldehyde 3-phosphate = D-erythrose 4-phosphate + beta-D-fructose 6-phosphate [RHEA:17053]
  Location: Cytoplasm
  Evidence for the pathway: by sequence model
